MNXR156430: Exchange of N-Acetyl-L-Cysteine

Reaction: N-acetyl-L-cysteine [side 1] = N-acetyl-L-cysteine [side 2]
Mass and charge balanced. Transport between compartments.

The same reaction in each source database:
- BiGG EX_CE1310_e (Exchange of N-Acetyl-L-Cysteine): N-acetyl-L-cysteine [model boundary] = N-acetyl-L-cysteine [extracellular]
- BiGG NACCYSte (Transport of N-Acetyl-L-Cysteine into Extracellular Space): N-acetyl-L-cysteine [extracellular] = N-acetyl-L-cysteine [cytosol]
- BiGG NACCYStm (Transport of N-Acetyl-L-Cysteine into Cytosol): N-acetyl-L-cysteine [cytosol] = N-acetyl-L-cysteine [mitochondrion]
- VMH NACCYSte: N-acetyl-L-cysteine [cytosol] => N-acetyl-L-cysteine [extracellular]
- VMH NACCYStm: N-acetyl-L-cysteine [mitochondrion] => N-acetyl-L-cysteine [cytosol]
